ArgR regulon
Shewanella amazonensis SB2B, RegPrecise 3

Biological process: Arginine degradation; Arginine biosynthesis
Effector: Arginine
Regulator family: ArgR
Regulator locus tag: Sama_0671
Regulog: ArgR - Shewanellaceae
Regulator type: Transcription factor
Regulation mode: repressor (activator)
Size: 42 genes in 18 operons
Method: comparative genomics reconstruction; positions are relative to the first gene's start codon

Regulated operons:
- astB. Sites: AGTCACTTTTTAATCAAT at -233 (score 4.1); AAGCAATAGTTATGCAAA at -147 (score 3.6). Genes: astB (Sama_1321): Succinylarginine dihydrolase (EC 3.5.3.23).
- argC. Site: AATAGATATTCATGCATA at -241 (score 3.7). Genes: argC (Sama_0256): N-acetyl-gamma-glutamyl-phosphate reductase (EC 1.2.1.38).
- argW. Site: CCTGCATGGACATGCACT at -102 (score 4.2). Genes: argW (Sama_0994): Predicted arginine uptake transporter, COG3314 family.
- argA. Site: TGTGAATTTAAATTCACT at -86 (score 5.7). Genes: argA (Sama_0330): N-acetylglutamate synthase (EC 2.3.1.1).
- aprE. Sites: TCCGAATATTCATTCAGC at -236 (score 4.3); TTTGCATAAATATTCTAA at -185 (score 4.5). Genes: aprE (Sama_2185): Alkaline serine protease.
- ilvG-ilvM-ilvD-ilvA. Site: AGTGATTATTAAATCACA at -157 (score 4.5). Genes: ilvG (Sama_3281): Acetolactate synthase large subunit (EC 2.2.1.6); ilvM (Sama_3280): Acetolactate synthase small subunit (EC 2.2.1.6); ilvD (Sama_3279): Dihydroxy-acid dehydratase (EC 4.2.1.9); ilvA (Sama_3278): Threonine dehydratase biosynthetic (EC 4.3.1.19).
- speF-potE-SO0312. Sites: ATCGCATAAAAATACAAT at -179 (score 4.3); ATTTAATAAATATTGACA at -52 (score 4.2). Genes: speF (Sama_3334): Ornithine decarboxylase (EC 4.1.1.17); potE (Sama_3335): Putrescine/proton symporter, putrescine/ornithine antiporter PotE; SO0312 (Sama_3336): Predicted outer membrane porin.
- recN. Sites: ACTGTACAAAAAATCAGT at -72 (score 3.8); ACTGTGTATCAATACAGT at -50 (score 3.7). Genes: recN (Sama_1026): DNA repair protein RecN.
- astC-astA-astD-SO0620. Sites: TATGTCTATTTATCCAAT at -308 (score 3.8); TCTGACTAAATATGCCAT at -247 (score 4.2). Genes: astC (Sama_3011): Acetylornithine aminotransferase (EC 2.6.1.11) / N-succinyl-L,L-diaminopimelate aminotransferase (EC 2.6.1.17) / Succinylornithine transaminase (EC 2.6.1.81); astA (Sama_3010): Arginine N-succinyltransferase (EC 2.3.1.109); astD (Sama_3009): Succinylglutamic semialdehyde dehydrogenase (EC 1.2.1.71); SO0620 (Sama_3008): Conserved hypothetical protein.
- argB-argF-argG-argH. Site: AATGCATAAAAATTCATT at -44 (score 5.4). Genes: argB (Sama_0257): Acetylglutamate kinase (EC 2.7.2.8); argF (Sama_0258): Ornithine carbamoyltransferase (EC 2.1.3.3); argG (Sama_0259): Argininosuccinate synthase (EC 6.3.4.5); argH (Sama_0260): Argininosuccinate lyase (EC 4.3.2.1).
- hisG-hisD-hisC-hisB-hisH-hisA-hisF-hisI. Site: TATGAATATTCATGCAAA at -352 (score 5). Genes: hisG (Sama_1941): ATP phosphoribosyltransferase (EC 2.4.2.17); hisD (Sama_1942): Histidinol dehydrogenase (EC 1.1.1.23); hisC (Sama_1943): Histidinol-phosphate aminotransferase (EC 2.6.1.9); hisB (Sama_1944): Histidinol-phosphatase (EC 3.1.3.15) / Imidazoleglycerol-phosphate dehydratase (EC 4.2.1.19); hisH (Sama_1945): Imidazole glycerol phosphate synthase amidotransferase subunit (EC 2.4.2.-); hisA (Sama_1946): Phosphoribosylformimino-5-aminoimidazole carboxamide ribotide isomerase (EC 5.3.1.16); hisF (Sama_1947): Imidazole glycerol phosphate synthase cyclase subunit (EC 4.1.3.-); hisI (Sama_1948): Phosphoribosyl-AMP cyclohydrolase (EC 3.5.4.19) / Phosphoribosyl-ATP pyrophosphatase (EC 3.6.1.31).
- SO3392. Sites: TTTGAATGTATGTTCAAA at -85 (score 4.5); CTTGAATGTATGTTCAAG at -61 (score 4); TTTGAATGCCTGTTCAAA at -34 (score 3.7). Genes: SO3392 (Sama_2407): NADH-dependent flavin oxidoreductase, Oye family.
- gltB-gltD. Sites: TTTGAATAGTTAATCAAT at -362 (score 4.6); CCTGCAAAAAAAATCACT at -316 (score 4). Genes: gltB (Sama_0857): Glutamate synthase [NADPH] large chain (EC 1.4.1.13); gltD (Sama_0856): Glutamate synthase [NADPH] small chain (EC 1.4.1.13).
- omp(Arg). Site: TTTGAATAAATATTCAGT at -201 (score 5.5). Genes: omp(Arg) (Sama_1838): TonB-dependent receptor.
- argR. Site: TCTGCATTTTTATTCACA at -98 (score 5.3). Genes: argR (Sama_0671): Arginine metabolism transcriptional regulator ArgR.
- oadG-oadA-oadB. Sites: ACTGCATATACTTCCACT at -352 (score 4.1); TCTGCCCATGAATGCAGT at -307 (score 3.6). Genes: oadG (Sama_1051): Oxaloacetate decarboxylase gamma chain (EC 4.1.1.3); oadA (Sama_1052): Oxaloacetate decarboxylase, alpha chain (EC 4.1.1.3); oadB (Sama_1053): Oxaloacetate decarboxylase, beta chain (EC 4.1.1.3).
- potF-potG-potH-potI. Sites: ACTGATTTTTAAAGCAAG at -239 (score 4.1); ACTGAGTGCATATTAAAA at -177 (score 3.6). Genes: potF (Sama_2642): Putrescine ABC transporter, substrate-binding protein (TC 3.A.1.11.2); potG (Sama_2641): Putrescine ABC transporter, ATP-binding protein (TC 3.A.1.11.2); potH (Sama_2640): Putrescine ABC transporter, permease protein 1 (TC 3.A.1.11.2); potI (Sama_2639): Putrescine ABC transporter, permease protein 2 (TC 3.A.1.11.2).
- argE. Site: ACTCTTTAATTATGCAAT at -50 (score 3.7). Genes: argE (Sama_0255): Acetylornithine deacetylase (EC 3.5.1.16).
